Organism: Homo sapiens
Source: LOCATE, location

Members (149):
ACE, ADAMTS1, AGT, ALB, ANGPTL2, APOA1, APOC1, APOC2, APOC3, APOC4, APOE, APOH, AREG, AZGP1, BCHE, BMP4, BST1, BTC, C1QB, C2, C3, C6, CFD, CFH, CFI, CLEC3B, CLSTN1, CLU, CNMD, CNTN1, COCH, COL11A1, COL1A2, COL26A1, COL4A1, COL6A1, COL9A1, COMMD1, CPB2, CPE, CPN1, CRTAC1, CRYM, CST3, CST8, CTSS, CX3CL1, ECM1, EFEMP2, EGFL7
EREG, F12, F2, FBLN1, FBLN2, FGF6, FGF7, FKBP4, FLT3LG, FSTL3, GCG, GGH, GHRL, HBEGF, HGFAC, HP, HPR, HPX, HRC, IFNB1, IGFALS, IGFBP7, IL13, IL24, IL6, IL7, INHBA, ITIH1, ITIH3, ITIH4, JUND, KLK10, KLKB1, LAMA3, LAMA4, LAMC1, LECT2, LIPC, LOXL3, LRG1, LTF, LY86, MAN2B1, MATN1, MATN3, MICA, MMEL1, MMP11, MMP23B, MUC19
MUSTN1, NTF3, NUCB1, PCCB, PCOLCE, PLIN5, POMZP3, PON1, PROS1, PSAP, PTX3, RBP4, RCN2, RELN, REN, RGMB, SAA4, SCGB1A1, SCUBE1, SEBOX, SERPINA10, SERPIND1, SERPINE1, SERPINF1, SERPINF2, SFRP1, SHH, SMOC1, SOD3, SPARC, SPINT1, SPINT2, STIMATE, SULF2, TCN2, TF, TGFA, THBS1, THBS4, TIMP3, TNF, TNFSF10, TOMM40, TPSG1, TRIM69, TTR, VWA1, WNT2B, ZPBP

Category: extracellular